Organism: Homo sapiens
Source: CORUM
Cell line: HEK293 cells; HEK293T cells
Purification: bioluminescence resonance energy transfer; fluorescent resonance energy transfer
Reference: PMID 26223541

Subunits (2):
- HCRTR1 (hypocretin receptor 1): Orexin/Hypocretin receptor type 1
- QRFPR (pyroglutamylated RFamide peptide receptor): Pyroglutamylated RF-amide peptide receptor

Complex: HCRTR1-QRFPR complex
Orexins are neuropeptides that regulate the sleep-wake cycle and feeding behaviour. QRFP is a neuropeptide which exerts similar orexigenic activity, thus playing an important role in energy homeostasis and regulation of appetite. The study provides conclusive evidence using BRET and FRET that OXRs and GPR103 form functional hetero-dimers to exert their effects involving activation of ERK1/2 (PMID: 26223541).
Synonyms: OX1R-GPR103 complex
Functions: G protein-coupled receptor signaling pathway; neuropeptide signaling pathway; regulation of appetite; regulation of ERK1 and ERK2 cascade; energy homeostasis
Disease: Alzheimer's disease (AD) patients experience increased nocturnal activity, excessive daytime sleepiness, and weight loss. Down-regulation of hippocampal orexin receptors (OXRs) and GPR103 was found particularly in the cornu ammonis (CA) subfield from AD patients suffering from early onset familial AD (EOFAD) and late onset familial AD (LOAD). Using an in vitro model the study demonstrates that this downregulation is due to to A-beta-plaque formation and tau hyper-phosphorylation (PMID: 26223541).
